Emerging role of BAD and DAD1 as potential targets and biomarkers in cancer
Emerging role of BAD and DAD1 as potential targets and biomarkers in cancer. Yulou Luo, et al. Oncol Lett. 2021 Dec;22(6):811. PMC8503815, F2

Feasible interaction between BAD and DAD1 and sequential apoptosis. Our hypothesis is highlighted with a dashed outline. By exerting a transcription factor-like function, the combination between BAD and the promoter region of the DAD1 gene results in DAD1 knockdown. Loss of DAD1 function triggers ER stress and activates the Perk-Atf4 signaling pathway, which sequentially activates the JNK signaling pathway via MEKK1, together with Wnd, and eventually initiates apoptosis (). The apoptosis signaling pathways in were created with reference to signaling pathway figures on the Cell Signaling Technology, Inc. website (–). ER stress, endoplasmic reticulum stress.

Automatic matches of the figure's words to Homo sapiens gene names (unchecked): DAD1, CASP3, BAD, CASP9, ATF4, PTEN, BAX, PDK1
Automatic matches of the figure's words to Mus musculus gene names (unchecked): Dad1, Bad, Atf4, Pten, Bax, Pdk1, ras
